Pathway figure: The expression of DEGs related with phenylpropanoid biosynthesis pathway
Paper: Transcriptomic and biochemical analysis of upland cotton (Gossypium hirsutum) and a chromosome segment substitution line from G. hirsutum × G. barbadense in response to Verticillium dahliae infection. Peng-tao Li, et al. BMC Plant Biol. 2019;19:19. PMC6329193, F9

Caption: The expression of DEGs related with phenylpropanoid biosynthesis pathway. Red and blue numbers represent the DEGs from MBI8255 and CCRI36, respectively
